Organism: Homo sapiens
Source: CollecTRI2
Regulator class: other regulator or complex
Content: signed links from curated resources and from text mining of abstracts (ExTRI2); counts in brackets are statements of an increase or a decrease

Activated targets (1):
- ATF4 (activating transcription factor 4): SIGNOR (2 up, 0 down); PMID 31643092

Regulator: BZW2 (basic leucine zipper and W2 domains 2)
